Regulator: MTHFR
Type: protein
Organism: Homo sapiens
Identifier: P42898
Protein name: Methylenetetrahydrofolate reductase (NADPH)

Targets:
MTHFR up-regulates Chromatine_condensation (phenotype) (indirect). PMID 24769206
MTHFR up-regulates the quantity of (6S)-5-methyltetrahydrofolate(2-) (small molecule) by chemical modification. PMID 10720211
MTHFR down-regulates the quantity of (6R)-5,10-methylenetetrahydrofolate(2-) (small molecule) by chemical modification. PMID 10720211